A biochemical reaction

## Equation
D-Fructose 6-phosphate + D-Glyceraldehyde 3-phosphate <=> D-Erythrose 4-phosphate + D-Xylulose 5-phosphate

## Compounds
D-Fructose 6-phosphate (C00085, C6H13O9P)
D-Glyceraldehyde 3-phosphate (C00118, C3H7O6P)
D-Xylulose 5-phosphate (C00231, C5H11O8P)
D-Erythrose 4-phosphate (C00279, C4H9O7P)

## Substrate-product pairs
D-Glyceraldehyde 3-phosphate / D-Xylulose 5-phosphate (RC00032)
D-Fructose 6-phosphate / D-Erythrose 4-phosphate (RC00226)

## Pathways
Pentose phosphate pathway (map00030)
Carbon fixation by Calvin cycle (map00710)
Metabolic pathways (map01100)
Biosynthesis of secondary metabolites (map01110)
Microbial metabolism in diverse environments (map01120)
Carbon metabolism (map01200)
Biosynthesis of amino acids (map01230)

## Modules
Pentose phosphate pathway (Pentose phosphate cycle) (M00004)
Pentose phosphate pathway, non-oxidative phase, fructose-6P => ribose-5P (M00007)
Reductive pentose phosphate cycle (Calvin cycle) (M00165)

This reaction is D-fructose 6-phosphate:D-glyceraldehyde-3-phosphate glycolaldehyde transferase.
KEGG reaction R01067

## Enzymes
transketolase (EC 2.2.1.1)

## Orthologs
transketolase (tktA, tktB, K00615): human TKT, TKTL1, TKTL2; budding yeast TKL2, TKL1; Arabidopsis AT2G45290, AT3G60750; E. coli tktB, tktA
